Pathway figure: Discovery of putative capsaicin biosynthetic genes by RNA-Seq and digital gene expression analysis of pepper
Paper: Discovery of putative capsaicin biosynthetic genes by RNA-Seq and digital gene expression analysis of pepper. Zi-Xin Zhang, et al. Sci Rep. 2016;6:34121. PMC5069471, F8
Text mining of the figure suggests these Homo sapiens genes: IGFALS, GNAL, GNAS, CAD

Caption: . Putative modles of capsaicin biosynthetic pathway.
